# isoquinoline 1-oxidoreductase
EC 1.3.99.16
Class: Oxidoreductases > Acting on the CH-CH group of donors > With unknown physiological acceptors
Systematic name: isoquinoline:acceptor 1-oxidoreductase (hydroxylating)

## Reaction
isoquinoline + acceptor + H2O = isoquinolin-1(2H)-one + reduced acceptor

## Reactions in KEGG
Isoquinoline + Acceptor + H2O <=> Isocarbostyril + Reduced acceptor (R05151)

## Substrates
isoquinoline; acceptor; H2O

## Products
isoquinolin-1(2H)-one; reduced acceptor

## Comment
The enzyme from Pseudomonas diminuta is specific towards N-containing N-heterocyclic substrates, including isoquinoline, isoquinolin-5-ol, phthalazine and quinazoline. Electron acceptors include 1,2-benzoquinone, cytochrome c, ferricyanide, iodonitrotetrazolium chloride, nitroblue tetrazolium, Meldola blue and phenazine methosulfate.

## Orthologs
isoquinoline 1-oxidoreductase subunit alpha (iorA, K07302)
isoquinoline 1-oxidoreductase subunit beta (iorB, K07303)

## History
EC 1.3.99.16 created 1999

## References
Lehmann M et al. Purification and characterization of isoquinoline 1-oxidoreductase from Pseudomonas diminuta 7, a novel molybdenum-containing hydroxylase. J Biol Chem 269:11254-60 (1994) PMID:8157655
Lehmann M et al. Molecular cloning of the isoquinoline 1-oxidoreductase genes from Pseudomonas diminuta 7, structural analysis of iorA and iorB, and sequence comparisons with other molybdenum-containing hydroxylases. J Biol Chem 270:14420-9 (1995) PMID:7782304
